7-(hydroxyimino)cyclopropan(b)chromen-1a-carbxoylic acid ethyl ester
Mus musculus, Comparative Toxicogenomics Database, MeSH C117789

Interactions in context:
- 7-(hydroxyimino)cyclopropan(b)chromen-1a-carbxoylic acid ethyl ester binds to and results in decreased activity of GRM1 protein (PMID 19812363)

Effects on cell and tissue processes:
- [7-(hydroxyimino)cyclopropan(b)chromen-1a-carbxoylic acid ethyl ester co-treated with 6-Cyano-7-nitroquinoxaline-2,3-dione] inhibits the reaction [D-Aspartic Acid results in increased neuronal signal transduction], in Substantia Nigra, Dopaminergic Neurons (PMID 26707656)
- 7-(hydroxyimino)cyclopropan(b)chromen-1a-carbxoylic acid ethyl ester inhibits the reaction [Aspartic Acid results in increased neuronal signal transduction], in Substantia Nigra, Dopaminergic Neurons (PMID 26707656)
- 7-(hydroxyimino)cyclopropan(b)chromen-1a-carbxoylic acid ethyl ester inhibits the reaction [D-Aspartic Acid results in increased neuronal signal transduction], in Substantia Nigra, Dopaminergic Neurons (PMID 26707656)
